Automatic matches of the figure's words to Homo sapiens gene names (unchecked): IFNA16, ISG15, FITM2, IFIT2, IFNA1

Caption: Head Start Immunity Model. Upon vaccination with C strain, the induction of interferon results in induction of ISGs, including the ISG15 antiviral pathway resulting in the induction and activation via ISGylation of a wide variety of antiviral effectors. These antiviral effectors accumulate over the 5 days post vaccination, priming the host in an antiviral state and, for example via induction of RSAD2, instigating the adaptive immune response. If during this window a virulent strain of CSFV attempts to infect the host, the multitude of antiviral effectors are already present within the cell and can immediately prevent the replication of the virus and ultimately assist in preventing the establishment of infection. Without prior vaccination, replication of a virulent strain of CFSV is allowed as although the antiviral effectors of IFN and ISG15 pathways are induced by the virulent virus these cannot keep pace with the replication rate of virulent strains of CSFV and thus are not able to sufficiently control viral replication before adaptive responses can be activated, leading to the onset of clinical disease.
Paper: Head Start Immunity: Characterizing the Early Protection of C Strain Vaccine Against Subsequent Classical Swine Fever Virus Infection. Ronan R. McCarthy, et al. Front Immunol. 2019;10:1584. PMC6663987, F5
Pathway figure: Head Start Immunity Model
